Organism: Escherichia coli K-12 MG1655
Source: RegulonDB 14.5
Location: 2151711-2153128, reverse strand
Promoter sequences: the transcription start is the capital letter

Genes in order:
1. yegL (b2073): IPR002035 domain-containing protein YegL
2. pphC (b2072): protein-serine/threonine phosphatase PphC

Transcription units:
- yegL, pphC. Weak evidence.

Operon: yegL-pphC
